L-lysine biosynthesis via DAP pathway in Escherichia coli (strain SMS-3-5 / SECEC)

Class: Amino-acid biosynthesis

Sub-pathway: (S)-tetrahydrodipicolinate from L-aspartate
Step 3 of 4: 4-hydroxy-tetrahydrodipicolinate synthase, gene dapA (EcSMS35_2625), UniProt B1LNC8, EC 4.3.3.7
  L-aspartate 4-semialdehyde + pyruvate = (2S,4S)-4-hydroxy-2,3,4,5-tetrahydrodipicolinate + H2O + H(+) [RHEA:34171]
  Location: Cytoplasm
  Function: Catalyzes the condensation of (S)-aspartate-beta-semialdehyde [(S)-ASA] and pyruvate to 4-hydroxy-tetrahydrodipicolinate (HTPA).
  Evidence for the pathway: by sequence model
Step 4 of 4: 4-hydroxy-tetrahydrodipicolinate reductase, gene dapB (EcSMS35_0029), UniProt B1LFW1, EC 1.17.1.8
  (S)-2,3,4,5-tetrahydrodipicolinate + NAD(+) + H2O = (2S,4S)-4-hydroxy-2,3,4,5-tetrahydrodipicolinate + NADH + H(+) [RHEA:35323]
  (S)-2,3,4,5-tetrahydrodipicolinate + NADP(+) + H2O = (2S,4S)-4-hydroxy-2,3,4,5-tetrahydrodipicolinate + NADPH + H(+) [RHEA:35331]
  Location: Cytoplasm
  Evidence for the pathway: by sequence model

Sub-pathway: LL-2,6-diaminopimelate from (S)-tetrahydrodipicolinate (succinylase route)
Step 1 of 3: 2,3,4,5-tetrahydropyridine-2,6-dicarboxylate N-succinyltransferase, gene dapD (EcSMS35_0176), UniProt B1LGW7, EC 2.3.1.117
  (S)-2,3,4,5-tetrahydrodipicolinate + succinyl-CoA + H2O = (S)-2-succinylamino-6-oxoheptanedioate + CoA [RHEA:17325]
  Location: Cytoplasm
  Evidence for the pathway: by sequence model
Step 3 of 3: Succinyl-diaminopimelate desuccinylase, gene dapE (EcSMS35_2618), UniProt B1LNC1, EC 3.5.1.18
  N-succinyl-(2S,6S)-2,6-diaminopimelate + H2O = (2S,6S)-2,6-diaminopimelate + succinate [RHEA:22608]
  Cofactors: Zn(2+), Co(2+)
  Evidence for the pathway: by sequence model

Sub-pathway: DL-2,6-diaminopimelate from LL-2,6-diaminopimelate
Step 1 of 1: Diaminopimelate epimerase, gene dapF (EcSMS35_4175), UniProt B1LLY0, EC 5.1.1.7
  (2S,6S)-2,6-diaminopimelate = meso-2,6-diaminopimelate [RHEA:15393]
  Location: Cytoplasm
  Evidence for the pathway: by sequence model
